Pathway: protoporphyrin-IX biosynthesis
Organism: Pseudomonas syringae pv. tomato (strain ATCC BAA-871 / DC3000)

Class: Porphyrin-containing compound metabolism

Sub-pathway: 5-aminolevulinate from L-glutamyl-tRNA(Glu)
Step 1 of 2: Glutamyl-tRNA reductase, gene hemA (PSPTO_1108), UniProt Q888C2, EC 1.2.1.70
  (S)-4-amino-5-oxopentanoate + tRNA(Glu) + NADP(+) = L-glutamyl-tRNA(Glu) + NADPH + H(+) [RHEA:12344]
  Evidence for the pathway: by sequence model
Step 2 of 2: Glutamate-1-semialdehyde 2,1-aminomutase, gene hemL (PSPTO_4800), UniProt Q87VY5, EC 5.4.3.8
  (S)-4-amino-5-oxopentanoate = 5-aminolevulinate [RHEA:14265]
  Cofactors: pyridoxal 5'-phosphate
  Location: Cytoplasm
  Evidence for the pathway: by sequence model

Sub-pathway: coproporphyrinogen-III from 5-aminolevulinate
Step 2 of 4: Porphobilinogen deaminase, gene hemC (PSPTO_0128), UniProt Q88B91, EC 2.5.1.61
  4 porphobilinogen + H2O = hydroxymethylbilane + 4 NH4(+) [RHEA:13185]
  Cofactors: dipyrromethane
  Function: Tetrapolymerization of the monopyrrole PBG into the hydroxymethylbilane pre-uroporphyrinogen in several discrete steps.
  Evidence for the pathway: by sequence model
Step 4 of 4: Uroporphyrinogen decarboxylase, gene hemE (PSPTO_5118), UniProt Q87V23, EC 4.1.1.37
  uroporphyrinogen III + 4 H(+) = coproporphyrinogen III + 4 CO2 [RHEA:19865]
  Location: Cytoplasm
  Evidence for the pathway: by sequence model

Sub-pathway: protoporphyrinogen-IX from coproporphyrinogen-III (O2 route)
Step 1 of 1: Oxygen-dependent coproporphyrinogen-III oxidase, gene hemF (PSPTO_0170), UniProt Q88B49, EC 1.3.3.3
  coproporphyrinogen III + O2 + 2 H(+) = protoporphyrinogen IX + 2 CO2 + 2 H2O [RHEA:18257]
  Cofactors: a divalent metal cation
  Location: Cytoplasm
  Evidence for the pathway: by sequence model
